MNXR162132: Phospholipase D (18:2(9Z,12Z)/14:0) (phosphatidylcholine)

Reaction: 1-9,12-octadecadienoyl-2-tetradecanoyl-sn-glycerol-3-phosphate (MNXM1093561) + choline (MNXM90) = Phosphatidylcholine(18:2(9Z,12Z)/14:0) (MNXM1093778) + H2O (WATER)
Not balanced or not checked.

The same reaction in each source database:
- BiGG PLDPC_LNA_MYRS_c (Phospholipase D (18:2(9Z,12Z)/14:0) (phosphatidylcholine)): Choline C5H14NO + H+ + 1-9,12-octadecadienoyl-2-tetradecanoyl-sn-glycerol-3-phosphate = H2O H2O + Phosphatidylcholine(18:2(9Z,12Z)/14:0)
